Organisms with evidence: Avena strigosa
Source: PlantCyc 17.0

Reactions in order:
1. anthranilate + UDP-α-D-glucose => anthraniloyl-O-glucopyranose + UDP (EC 2.4.1)
   enzyme: anthranilate glucosyltransferase [Arabidopsis thaliana], encoded by UGT74F1 (AT2G43840); evidence: PMID 12475971, 15352060, 18385129, 18248508. Note: UGT74F1 is a glucosyltransferase that acts on benzoate and salicylate [PMID 17085977, 11641410]. It also appears to act on anthranilate, quercetin, and 4-aminobenzoate. A closely related enzyme in Arabidopsis, UGT74F2 seems to possess many over-lapping activities, but, it appears to be expressed at a higher level, and does have some biochemical differences. For instance, while UGT74F2 can catalyze the formation of SGE and SAG in vitro, UGT74F1 only appears to promote the formation of SAG. There is in vivo evidence for its participation in salicylic acid modification based on the reduction of SAG observed in a ugt74f1 mutant. To date, the subcellular localization and precise biological function of UGT74F1 remain unknown, but, given its ability to act upon several different substrates, it may be involved in multiple biochemical pathways in planta.
   enzyme: Glyma.08G125600 [Glycine max], encoded by Glyma.08G125600
   enzyme: anthranilate glucosyltransferase [Arabidopsis thaliana], encoded by UGT74F2 (AT2G43820); evidence: PMID 12475971, 18385129, 18248508. Note: UGT74F2 is a glucosyltransferase that acts on benzoate and salicylate [PMID 17085977, 11641410]. It also appears to act on anthranilate and 4-aminobenzoate. A closely related enzyme in Arabidopsis, UGT74F1 seems to possess many over-lapping activities, but, it appears to be expressed at a lower level, and does have some biochemical differences. For instance, while UGT74F2 can catalyze the formation of SGE and SAG in vitro, UGT74F1 only appears to promote the formation of SAG. Transcript levels for UGT74F2 are increased in seedlings exposed to salicylate and abscisic acid, but decreased in responde to gibberellic acid. To date, the subcellular localization and precise biological function of UGT74F2 remain unknown, but, given its ability to act upon several different substrates, it may be involved in multiple biochemical pathways in planta. There is in vivo evidence for its participation in salicylic acid modification based on the reduction of SGE and SAG observed in a ugt74f2 mutant.
   enzyme: UDP-glucose: anthranilate glucosyltransferase [Avena strigosa], encoded by SAD10; evidence: PMID 23258535. Note: The cDNA encoding a UDP-glucose: N-methylanthranilate glucosyltransferase (UGT74H5) was identified utilizing the EST collection established from roots of Avena strigosa. The gene was recombinant expressed in E. coli, purified to homogeneity and its catalytic properties determined. It was demonstrated that UGT74H5 catalyzed the glucosylation of N-methylanthranilate forming N-methylanthraniloyl-β-D-glucopyranose utilizing the glucose donor UDP-α-D-glucose in the process. The biochemical and genetic data indicate the involvement of UGT74H6 in the avenacin biosynthetic pathway(s) with focus on the avenacins acylated with N-methylanthranilate generating avenacin A-1 and avenacin B-1. As a less effective side-reaction UGT74H6 also glucosylated anthranilate to form the corresponding glucoside, i.e. anthraniloyl-O-glucopyranose. The involvement of UGT74H5 in avenacin biosynthesis was indicated by its co-expression with other avenacin biosynthetic genes and its location within the avenacin gene cluster, especially its closeness to the SCPL-acyltransferase (SAD7) which utilizes N-methylanthraniloyl-β-D-glucopyranose in the avenacin biosynthesis. UGT74H5 was strongly expressed in root tips of Avena, which is also the confirmed location for avenacin biosynthesis.
   enzyme: UDP-glucose: anthranilate glucosyltransferase [Avena strigosa], encoded by UGT74H6; evidence: PMID 23258535. Note: The cDNA encoding a UDP-glucose: benzoate glucosyltransferase (UGT74H6) was identified utilizing the EST collection established from roots of Avena strigosa. The gene was recombinant expressed in E. coli, purified to homogeneity and its catalytic properties determined. It was demonstrated that UGT74H6 catalyzed the glucosylation of benzoate forming benzoyl-β-D-glucopyranose and utilizing the glucose donor UDP-α-D-glucose in the process. The enzyme was also able to convert N-methylanthranilate to N-methylanthraniloyl-β-D-glucopyranose using UDP-α-D-glucose as glucose donor. The biochemical and genetic data indicate the involvement of UGT74H6 in the avenacin biosynthetic pathway(s) with focus on the avenacins acylated with benzoate, i.e. avenacin A-2 and avenacin B-2. Since UGT74H6 also glucosylated N-methylanthranilate to yield N-methylanthraniloyl-β-D-glucopyranose it may also be involved and functionally redundant to the major N-methylanthranilate glucosyltransferase (UGT74H5) generating the N-methylanthranilate acylated avenacins.
   enzyme: enzyme [Lotus japonicus], encoded by Lj4g0022296
2. des-acyl avenacin A + anthraniloyl-O-glucopyranose => des-methyl avenacin A-1 + D-glucopyranose (EC 2.3.1)
   enzyme: SCPL anthraniloyl-O-glucose desacyl-avenacin A acyltransferase [Avena strigosa], encoded by G-18047; located in vacuole; evidence: PMID 19684243. Note: The gene (SAD7) encoding for a SCPL desacyl avenacin acyltransferase (SCPL1) has been identified through screening of fluorescence mutants of Avena strigosa. The sad7 mutants accumulate des-acyl avenacin A and N-methylanthraniloyl-β-D-glucopyranose indicating the blockage of the acylation reaction. SAD7 is part of the avenacin biosynthetic gene cluster, is a serine carboxypeptidase like (SCPL) protein and uses O-glucose ester as acyl donors. The heterodimeric protein is posttranslational processed and has been shown through mRNA in situ hybridization to be localized within the epidermal cells of the root tip, more specifically in the vacuole of those cells which is indicated by the corresponding signal peptide of the protein and antisera raised against SCPL1 [PMID 23532069, 19684243]. The molecular function as SCPL desacyl-avenacin A acyltransferase has been demonstrated by transient expression of the gene in leaves of Nicotiana benthamiana showing that SCPL1 accepted N-methylanthraniloyl-β-D-glucopyranose, benzoyl-β-D-glucopyranose and anthraniloyl-O-glucopyranose as acyl-donors catalyzing the acylation of des-acyl avenacin A and yielding avenacin A-1, avenacin A-2 and des-methyl avenacin A-1, respectively. SAD7 is also the acyltransferase which catalyzes the formation of avenacin B-1 and avenacin B-2.

Genes (7): UGT74F1, Glyma.08G125600, UGT74F2, SAD10, UGT74H6, Lj4g0022296, G-18047

The pathway described above is: des-methyl avenacin A-1 biosynthesis

Identifier: PWY-7475
Pathway class: Triterpenoid Biosynthesis
Part of: superpathway of avenacin A biosynthesis
Linked pathways: des-acyl avenacin A -> avenacin A-1 biosynthesis
Expected taxonomic range: Avena
References: PMID 16995908, 22639586, 21876149, 21443624, 10536024, 15148404, 20040536, 23258535, 19684243

Summary:
Avenacins are triterpene glucosides which act as phytoalexins and allelopathic agents conferring resistance against soil-borne pathogens and influencing the development of close neighbors [PMID 10536024, 16995908]. The occurrence of the phytoalexic avenacins appears to be restricted to the genus Avena which is an expression of a highly specialized defense biochemistry. In general, triterpenes are valued compounds with a wide range of commercial applications and because of that in the focus of metabolic engineering. One of the major goals is to re-introduce lost traits of resistance into cultivated crops [PMID 22639586]. As a general rule genes in plant biochemical pathways, unlike bacterial biochemical pathways, have been regarded as unlinked. However, the avenacin biosynthesis appears to be carried out by an avenacin biosynthetic gene cluster which implies a high degree of coordination regarding avenacin synthesis, transport and sequestration, all of which must be precisely orchestrated in time and space between different cell organelles and compartments [PMID 21876149, 15148404, 21443624, 20040536]. Des-methyl avenacin A-1 (this pathway) is the avenacin species found in Avena mutants such as sad9 which lack the anthranilate N-methyltransferase, hence have a deficiency in catalyzing N-methylanthranilate and apparently acylate with anthranilate instead. Des-acyl avenacin A is the origin within the avenacin A-1 biosynthesis which deviates towards the synthesis of des-methyl avenacin A-1. The first reaction of the pathway is the glucosylation of anthranilate which yields anthraniloyl-O-glucopyranose catalyzed by two anthranilate glucosyltransferases encoded by SAD10 (aka UGT74H5) and UGT74H6. Both glucosyltransferases accept N-methylanthranilate and anthranilate with varying efficiency and therefore are capable of forming N-methylanthraniloyl-β-D-glucopyranose (see N-methylanthraniloyl-β-D-glucopyranose biosynthesis) and anthraniloyl-O-glucopyranose, respectively [PMID 23258535]. The following step in the pathway of des-methyl avenacin A-1 biosynthesis is the acylation of des-acyl avenacin A with anthranilate which is provided through the acyl-donor anthraniloyl-O-glucopyranose. The catalyzing enzyme is a serine carboxypeptidase-like (SCPL) protein (SCPL1) encoded by SAD7, also a member of the avenacin genetic cluster, which can utilize both N-methylanthraniloyl-β-D-glucopyranose and anthraniloyl-O-glucopyranose as acyl-donor, in the latter case resulting in the formation of des-methyl avenacin A-1 [PMID 19684243].
